guanosine nucleotides degradation I

Organism: Arabidopsis thaliana
Source: AraCyc 15.0

Steps:
1. GMP + H2O => guanosine + phosphate (EC 3.1.3.5; RXN-7609)
   enzyme: guanosine-5'-phosphate phosphohydrolase, encoded by AT2G23890.2; evidence: computational
2. H+ + H2O + guanosine => ammonium + xanthosine (EC 3.5.4.15; GUANOSINE-DEAMINASE-RXN)
   no enzyme is linked to this step in the database
3. xanthosine + H2O => D-ribofuranose + xanthine (EC 3.2.2.1; RXN0-363)
   enzyme: xanthosine nucleosidase, encoded by URH1 (AT2G36310.1); Km xanthosine 1690 µM; evidence: experimental, PMID 21235647. Note: The maximal catalytic activity for xanthosine is 3.02 mmol mg^-1 protein hr -1 [PMID 21235647].
4. H2O + NAD+ + xanthine => urate + NADH + H+ (EC 1.17.1.4; RXN0-901)
   enzyme: xanthine dehydrogenase, encoded by AT3G04390.1, AT4G31196.1, AT4G37500.1, AT4G02180.1, AT4G34900.1; evidence: computational
   enzyme: xanthine dehydrogenase, encoded by AT4G34890.1; evidence: experimental, PMID 14726515
   enzyme: xanthine dehydrogenase, encoded by AT4G34890.1; inhibited by allopurinol, potassium cyanide, p-hydroxymercuribenzoate; evidence: experimental, PMID 14726515

Genes (14): AT2G23890, URH1, AT3G04390, XDH1, AT4G31196, AT4G37500, AT4G02180, XDH2, AT2G38680, AT4G14930, AT1G75210, AT5G48960, AT1G72880, SAL1

Identifier: PWY-6607
Pathway class: Guanosine Nucleotide Degradation
Linked pathways: urate -> urate degradation to allantoin I
Evidence: experimental
References: PMID 14726515

Summary:
General Background

The distinction between nucleoside degradation and salvage is not always straight forward. A general rule is that degradation pathways start with the nucleotide forms and convert them to simpler forms, eventually leading to complete mineralization, while salvage pathways start with either the nucleoside or the free base form, and convert those to the nucleotide forms.

Nucleotide recycling is achieved by a combination of both types - a nucleotide is partially degraded via a degradation pathway, but the products are shuttled into a salvage pathway rather then towrds complete mineralization.

About This Pathway

In most plants, purine nucleotides are completely degraded to CO2 and ammonia via the ureides (S)-(+)-allantoin and allantoate. This degradation proceeds via the intermediates xanthine and urate.

The initial step of GMP degradation in this pathway is the conversion of GMP to guanosine, which is degraded to xanthine via xanthosine. A different route from guanosine to xanthine is described in pathway guanosine nucleotides degradation II.

Studies in tea leaves and cultured Catharanthus roseus cells showed that guanosine deaminase activity was much higher than that of guanine deaminase, indicating that degradation of GMP via the pathway depicted here is likely to be the major route in this plant. However, the guanosine deaminase enzymatic activity has not been reported from other sources.

Regardless of the exact steps leading to its formation, xanthine is converted to urate by xanthine dehydrogenase [PMID 14726515], and the latter is converted to (S)-(+)-allantoin as described in urate degradation to allantoin I.
